Biosynthetic pathway for the assembly of the arabinogalactan in M
Biosynthesis of Galactan in Mycobacterium tuberculosis as a Viable TB Drug Target?. Zuzana Konyariková, et al. Antibiotics (Basel). 2020 Jan;9(1):20. PMC7168186, F2

A biosynthetic pathway for the assembly of the arabinogalactan in M. tuberculosis. The intermediates and steps 1–4 in red color correspond to those in the original proposal by McNeil and Brennan (1991) []. GL1–4—glycolipids 1–4; PRPP—5-phophoribose-1-pyrophosphate; DPRP—decaprenylphosphoryl ribose-5-phosphate; DPR—decaprenylphosphoryl ribose; DPX—decaprenylphosphoryl 2′-keto-β-d-erythro-pentofuranose, DPA—decaprenylphosphoryl arabinose.
